Myotubularin-related protein 7 (gene MTMR7, UniProt Q9Y216, HMDBP11839)

Organism: Homo sapiens
EC: 3.1.3.64
Specific function: Phosphatase that acts on lipids with a phosphoinositol headgroup (Probable).

Reactions:
reaction R00118 (experimental data)
reaction R00872 (experimental data)
reaction R02706 (experimental data)

Associated metabolites:
NADP; Water; Phosphate; NAD; Beta-D-Fructose 2-phosphate; D-Fructose; N-Acetylmannosamine; N-Acetyl-D-mannosamine 6-phosphate

Pathways:
Fructose and mannose metabolism (map00051)

Gene Ontology:
Biological process: phosphatidylinositol dephosphorylation; inositol phosphate dephosphorylation; phosphatidylinositol biosynthetic process; small molecule metabolic process
Cellular component: cytosol
Molecular function: protein tyrosine phosphatase activity